RHEA:50176: N-(5Z,8Z,11Z,14Z)-eicosatetraenoyl-gamma-aminobutanoate + O2 = N-(12S)-hydroperoxy-(5Z,8Z,10E,14Z)-eicosatetraenoyl-gamma-aminobutanoate

Left side:
- N-(5Z,8Z,11Z,14Z)-eicosatetraenoyl-gamma-aminobutanoate [N-arachidonoyl-γ-aminobutyrate]: CHEBI:132072; formula C24H38NO3, charge -1; SMILES CCCCC/C=C\C/C=C\C/C=C\C/C=C\CCCC(=O)NCCCC(=O)[O-]
- O2 [dioxygen]: CHEBI:15379; formula O2, charge 0; SMILES O=O
Right side:
- N-(12S)-hydroperoxy-(5Z,8Z,10E,14Z)-eicosatetraenoyl-gamma-aminobutanoate [N-[(12S)-hydroperoxy-(5Z,8Z,10E,14Z)-icosatetraenoyl]-γ-aminobutanoate]: CHEBI:132075; formula C24H38NO5, charge -1; SMILES CCCCC/C=C\C[C@@H](/C=C/C=C\C/C=C\CCCC(=O)NCCCC(=O)[O-])OO
Reaction SMILES (left to right): CCCCC/C=C\C/C=C\C/C=C\C/C=C\CCCC(=O)NCCCC(=O)[O-].O=O>>CCCCC/C=C\C[C@@H](/C=C/C=C\C/C=C\CCCC(=O)NCCCC(=O)[O-])OO
Status: approved, chemically balanced.

Enzymes curated in Swiss-Prot (10 proteins, 7 organisms):
- Homo sapiens (Human): ALOX15, Polyunsaturated fatty acid lipoxygenase ALOX15 (P16050; physiological direction left-to-right; by similarity); ALOX12, Polyunsaturated fatty acid lipoxygenase ALOX12 (P18054; physiological direction left-to-right; experimental; PMID:17493578)
- Sus scrofa (Pig): ALOX15, Polyunsaturated fatty acid lipoxygenase ALOX15 (P16469; physiological direction left-to-right; experimental; PMID:17493578)
- Bos taurus (Bovine): ALOX15, Polyunsaturated fatty acid lipoxygenase ALOX15 (P27479; physiological direction left-to-right; by similarity)
- Mus musculus (Mouse): Alox15, Polyunsaturated fatty acid lipoxygenase ALOX15 (P39654; physiological direction left-to-right; by similarity); Alox12, Polyunsaturated fatty acid lipoxygenase ALOX12 (P39655; physiological direction left-to-right; by similarity)
- Oryctolagus cuniculus (Rabbit): ALOX15, Polyunsaturated fatty acid lipoxygenase ALOX15 (P12530; physiological direction left-to-right; by similarity)
- Pongo abelii (Sumatran orangutan) (Pongo pygmaeus abelii): ALOX15, Polyunsaturated fatty acid lipoxygenase ALOX15 (Q5RBE8; physiological direction left-to-right; by similarity)
- Rattus norvegicus (Rat): Alox12, Polyunsaturated fatty acid lipoxygenase ALOX12 (F1LQ70; physiological direction left-to-right; by similarity); Alox15, Polyunsaturated fatty acid lipoxygenase ALOX15 (Q02759; physiological direction left-to-right; by similarity)

Literature: PMID:17493578
